A drug

Properties
Formula: C6H7N3O
Exact mass: 137.0589
Mol weight: 137.14

Efficacy
Antibacterial (tuberculostatic)

Diseases
Tuberculosis

Targets
enoyl-[acyl-carrier-protein] reductase (NADH)

Class
Antibacterial
DG01966  Antitubercular
Neuropsychiatric agent
DG01568  MAO inhibitor
DG01519  Non-selective monoamine oxidase inhibitor

This drug is Isoniazid (JP18/USP/INN).
KEGG drug D00346
Also called: Laniazid (TN)

Classification
Anatomical Therapeutic Chemical (ATC) classification > J ANTIINFECTIVES FOR SYSTEMIC USE > J04 ANTIMYCOBACTERIALS > J04A DRUGS FOR TREATMENT OF TUBERCULOSIS > J04AC Hydrazides > J04AC01 Isoniazid
USP drug classification > Antimycobacterials > Antituberculars > Isoniazid
Therapeutic category of drugs in Japan > 6  Agents against pathologic organisms and parasites > 62  Chemotherapeutics > 622  Tuberculosis preparations > 6222  Isoniazids
Drug groups > Antibacterial > DG01966  Antitubercular > DG00642  Isoniazid
Drug groups > Neuropsychiatric agent > DG01568  MAO inhibitor > DG01519  Non-selective monoamine oxidase inhibitor > DG00642  Isoniazid
Antimicrobials > Antibacterials > Other antibacterials > Mycolic acid biosynthesis inhibitor
Drugs listed in the Japanese Pharmacopoeia > Chemicals

Comment
Hydrazide
Same as: C07054
Therapeutic category: 6222
ATC code: J04AC01
Chemical structure group: DG00642
Product (DG00642): D00346<JP/US> D02002<JP>

Cross-references
CAS: 54-85-3
PubChem: 7847412
ChEBI: 6030
PDB-CCD: NIZ[PDBj]
LigandBox: D00346
NIKKAJI: J1.371D
